Olfr1277 (MGI:MGI:3031111)
Organism: Mus musculus
Type: Gene Ontology causal activity model

Annotated activities:
- Or4k35 acts causally upstream of or within G protein-coupled receptor signaling pathway [sequence alignment: PMID 14611657]
- Or4k35 acts causally upstream of or within sensory perception of smell [sequence alignment: PMID 14611657]
- Or4k35 has olfactory receptor activity [sequence alignment: PMID 14611657]
Other statements:
- Or4k35 (located in membrane) [sequence alignment: PMID 14611657]